Irinotecan (part 1 of 2)
Homo sapiens, Comparative Toxicogenomics Database, MeSH D000077146

Irinotecan analog results in decreased expression of mRNA:
- ABCC1, ABHD13, ACACA, ADI1, AGT, ALB, ANKRD17, ANKRD28, ANXA13, AP2B1, ARF1, ARHGEF12, ARHGEF39, ARID2, ARMC8, ARSB, ATRX, BCR, BOD1L1, BTBD3, HDIP1, CABIN1, CACNA1I, CCT6A, CDC42BPA, CDH4, CDON, CENPE, CEP192, CEP290, CEP295, CLTC, COA1, COL4A4, CREBBP, CRIM1, CSH2, CTBP2, CUL4A, CXCL12, DAGLB, DCAF8, DDHD1, DEDD, DENR, DEPDC1B, DESI2, DGCR8, DHFR2, DIP2A, DLC1, DLG1, DMAC2L, DPH2, DPH6, DST, ENO1, ERC1, EREG, EXOC4, FAM219A, FAM3C, FARSB, FGF9, FRMD5, FTO, FYB1, G2E3, GGT1, GK, GPATCH2L, GPATCH4, H4C3, HBG1, HCFC1, HECTD2, HELLS, HLA-B, HNRNPA1, HNRNPD, HNRNPDL, IGHG1, IMMP2L, ING3, INSIG1, JPT1, KHDRBS1, KIF14, KRIT1, LBH, LINC00597, LOXL3, LPCAT1, LRCH3, LTAP1, LTV1, MALAT1, MAP4K3, MATR3, MBNL1, MBP, MCCC2, MED13, MIP, MIR17HG, MKX, MRPS30, MTHFD1L, MYH10, MYSM1, N4BP1, NBPF1, NCOR1, NQO1, NSF, NUP153, NUSAP1, PAM, PAN3, PAX5, PAX7, PCBD2, PDLIM5, PHLDA1, PIGW, PLAT, PLEKHA5, POGZ, POLK, PPP3CA, PPP4R3B, PRKAA1, PTK2, PTP4A1, PTPRG, RASA1, RBPJ, REPS1, RGS22, RLIM, RPL4, SCAF4, SCAI, SEC31A, SENP6, SETD1B, SETD5, SGO2, SLC19A1, SLC25A21 (PMID 18927307)
- SLC30A1, SMAD3, SMCHD1, SMU1, SNRPA1, SP1, STK4, SYT1, TCF12, TCF7L2, TFCP2, TFPI, TGFBI, THEM4, THNSL1, THRAP3, TMEM123, TMEM267, TRMT13, UBE2E3, UBE2J2, UGGT2, ULK4, USO1, USP24, VPS4A, VTI1A, WAPL, WASL, XPO7, XRCC5, YAF2, ZBTB14, ZBTB20, ZC3HAV1, ZDHHC21, ZNF207, ZNF574, ZNF668, ZNRF1, ZSCAN31 (PMID 18927307)

Irinotecan results in increased expression of mRNA:
- ALAS2, ANXA6, ARAF, ARHGAP5, ATF3, BCL7A, BCL9, BMP8A, CCR1, CD70, CD80, CDK5R2, COL6A1, COMMD6, DDB2, DMWD, DUSP2, EGR1, ERBB4, ETS2, FANCG, FGF2, FN1, FOS, FOSB, GDF15, GPR183, GPX3, H2AX, HCAR3, HRG, IGF1, IL1B, ITGAX, JUN, KLF9, MAL, MALL, MDM2, MEF2B, MMP9, NCOA1, NHERF2, NID1, OSMR, PCDHGC3, PLEKHH3, PLK2, PLK3, PMAIP1, PTGES, PTPN22, PTPRD, PTPRN, RAC3, RBBP5, RGS1, SDC4, SESN2, SGK1, SPIB, STK38, SULT1A4, TBCC, THY1, TOB1, TOB2, TRADD, TRAF1 (PMID 15956246)
- CCN2, FBXW5, HMX1, IER3, PHLDA2, RHOB, SERTAD1, TXNIP (PMID 20185912)
- HMOX1, IL33, NFE2L2, NOS2, NQO1, SOD1 (PMID 34699766)
- MIR128-1, MIR34A, MIR449A, TP53 (PMID 22898888)
- ANXA2, FXYD3, SAT1 (PMID 15152939)
- AREG, CXCL8, HBEGF (PMID 15723263)
- CDKN1A (PMID 22510560)
- CES2 (PMID 16963839)
- FAS (PMID 16204068)
- TNF (PMID 18182997)

Irinotecan results in decreased expression of mRNA:
- ADD3, AKAP10, ALDH1A1, APC, ARHGAP5, ARID4A, ATG10, AURKB, BIRC5, BUB1, CASP4, CCNA2, CCNB2, CCNF, CCR6, CDC25B, CDK1, CDK13, CDKN3, CENPE, CENPF, CHD1, CREBBP, DCLRE1A, DEFA1, DENND4A, DPYD, DYRK1A, DYRK2, EP300, ETV6, GATA3, H2AC6, HMMR, HSPA4L, ID2, ITGAV, ITGB3BP, KRT5, LTF, MAD2L1, MAP3K5, MCF2L, MCM4, MPO, MSH2, MTHFS, MX2, NCK1, NEK2, PDE4B, PI4KAP2, PLK1, PPP3CB, PROM1, PTPN13, RAD23B, RBBP5, RBL1, RFC3, RUNX1, SLC16A4, SNX18, STK4, TAF2, TMEM41B, TNFAIP6, TOP2A, TOPORS, TPX2, TRAF1, TRDMT1, TTK, UBE2C, UCHL5, XRCC4, YES1, ZFP36L2, ZFX (PMID 15956246)
- ABI2, COQ9, DDX17, DOK6, IBTK, MPST, NSMAF, PAWR, PKDCC, TSEN2 (PMID 20185912)
- BCL2L1, CDKN2A, FOS (PMID 16432164)
- PPARG (PMID 34699766)

Irinotecan metabolite results in decreased expression of mRNA:
- ADD3, AKAP10, ALDH1A1, APC, ARHGAP5, ARID4A, ATG10, AURKB, BIRC5, BUB1, CASP4, CCNA2, CCNB2, CCNF, CCR6, CDC25B, CDK1, CDK13, CDKN3, CENPE, CENPF, CHD1, CREBBP, DCLRE1A, DEFA1, DENND4A, DPYD, DYRK1A, DYRK2, EP300, ETV6, GATA3, H2AC6, HMMR, HSPA4L, ID2, ITGAV, ITGB3BP, KRT5, LTF, MAD2L1, MAP3K5, MCF2L, MCM4, MPO, MSH2, MTHFS, MX2, NCK1, NEK2, PDE4B, PI4KAP2, PLK1, PPP3CB, PROM1, PTPN13, RAD23B, RBBP5, RBL1, RFC3, RUNX1, SLC16A4, SNX18, STK4, TAF2, TMEM41B, TNFAIP6, TOP2A, TOPORS, TPX2, TRAF1, TRDMT1, TTK, UBE2C, UCHL5, XRCC4, YES1, ZFP36L2, ZFX (PMID 15956246)
- MGMT (PMID 18492797)

Irinotecan metabolite results in increased expression of mRNA:
- ALAS2, ANXA6, ARAF, ARHGAP5, ATF3, BCL7A, BCL9, BMP8A, CCR1, CD70, CD80, CDK5R2, COL6A1, COMMD6, DDB2, DMWD, DUSP2, EGR1, ERBB4, ETS2, FANCG, FGF2, FN1, FOS, FOSB, GDF15, GPR183, GPX3, H2AX, HCAR3, HRG, IGF1, IL1B, ITGAX, JUN, KLF9, MAL, MALL, MDM2, MEF2B, MMP9, NCOA1, NHERF2, NID1, OSMR, PCDHGC3, PLEKHH3, PLK2, PLK3, PMAIP1, PTGES, PTPN22, PTPRD, PTPRN, RAC3, RBBP5, RGS1, SDC4, SESN2, SGK1, SPIB, STK38, SULT1A4, TBCC, THY1, TOB1, TOB2, TRADD, TRAF1 (PMID 15956246)
- AREG, CXCL8, HBEGF (PMID 15723263)

Irinotecan analog results in increased expression of mRNA:
- ADAM19, AMIGO2, ARL4C, ATL2, BAMBI, CCNG2, CD47, CLGN, CNNM2, COL13A1, COPA, CPE, CTH, DCTN2, DLX4, EPPK1, FABP6, FN1, GNA13, HLA-DRB1, HLA-DRB4, HS3ST3B1, IFI6, IFITM1, ITGA2, KAT2B, KIAA0040, KLF4, KLHL24, MARCHF6, MATN2, MPP7, OPHN1, PAG1, PGM2L1, PLCXD2, PNRC1, PPM1D, RBM24, RECK, RHOU, SAMD9, SCD5, SEMA3C, SGK1, SYDE2, TFRC, TOP6BL, TP53INP1, TPMT, TPPP, TRIB1, TRIM4, TRIM9, ULBP2, WNT16, WSB1, ZCCHC12 (PMID 18927307)

Irinotecan results in increased phosphorylation of protein:
- PRKCA, PRKCB, PRKCD, PRKCI (PMID 15723263)
- ATM, CHEK2 (PMID 22898888)
- PRKDC, SP1 (PMID 17441964)
- CHEK1 (PMID 22111927)
- STAT1 (PMID 16204068)
- TP53 (PMID 22510560)

Irinotecan analog affects the expression of mRNA:
- CDK6, EIF2AK4, FCF1, GJA1, GLRX3, HYPK, IMMT, MDN1, SAMHD1, SMURF1, TRIB2 (PMID 18927307)

Irinotecan results in increased activity of protein:
- NFKB1, RELA (PMID 18182997)
- CASP3 (PMID 16080519)
- CASP8 (PMID 16432164)
- CASP9 (PMID 22898888)
- HES1 (PMID 19147571)
- TNFSF10 (PMID 16373718)

Irinotecan results in increased expression of protein:
- CASP3, H2AX, PARP1 (PMID 30612311)
- CDKN1A (PMID 15754201)
- RAD51 (PMID 21221710)
- TP53 (PMID 16963839)

Irinotecan results in decreased expression of protein:
- ERCC1, XPA (PMID 11593056)
- BID (PMID 15754201)
- CFLAR (PMID 16373718)
- SOD1 (PMID 34699766)

Irinotecan results in increased secretion of protein:
- IL1B, IL33, TNF (PMID 34699766)
- TGFA (PMID 15723263)

Irinotecan metabolite results in increased phosphorylation of protein:
- PRKCA, PRKCB, PRKCD, PRKCI (PMID 15723263)

Irinotecan affects the expression of protein:
- CDKN1A, RB1 (PMID 15132777)
- CDKN2A (PMID 22898888)

Irinotecan metabolite results in decreased activity of protein:
- CYP2A6, CYP2C9, CYP3A4 (PMID 11901092)

Irinotecan results in decreased activity of protein:
- CYP3A4 (PMID 11901092)
- TOP1 (PMID 11914913)

Irinotecan results in decreased secretion of protein:
- PLAU (PMID 36191607)

Irinotecan metabolite results in increased secretion of protein:
- TGFA (PMID 15723263)

Irinotecan binds to protein:
- TOP1 (PMID 15655543)

Irinotecan affects the activity of protein:
- TP53 (PMID 35435491)

Irinotecan metabolite affects the activity of protein:
- TP53 (PMID 35435491)

Interactions in context:
- ABCB1 exon SNP affects the susceptibility to and affects the metabolism of Irinotecan (PMID 15801936)
- ABCB1 gene polymorphism affects the susceptibility to Irinotecan (PMID 12960109)
- ABCB1 protein affects the export of Irinotecan (PMID 15655543)
- ABCB1 protein results in decreased susceptibility to Irinotecan (PMID 16815871)
- ABCB6 protein results in decreased susceptibility to Irinotecan (PMID 25202056)
- ABCC1 protein results in decreased susceptibility to Irinotecan (PMID 16815871)
- [selenomethylselenocysteine co-treated with Irinotecan] results in decreased expression of ABCC1 (PMID 15897249)
- ABCC2 gene polymorphism affects the susceptibility to Irinotecan (PMID 18981587)
- ABCC2 gene polymorphism affects the susceptibility to Irinotecan metabolite (PMID 18981587)
- ABCC2 protein results in decreased susceptibility to Irinotecan (PMID 16815871)
- ABCC4 protein affects the export of Irinotecan (PMID 15827327)
- ABCG2 affects the susceptibility to Irinotecan (PMID 16542215)
- ABCG2 gene polymorphism affects the susceptibility to and affects the metabolism of Irinotecan (PMID 15801936)
- ABCG2 mRNA results in increased susceptibility to Irinotecan (PMID 15239142)
- ABCG2 protein affects the export of Irinotecan (PMID 15655543, 15695404)
- ABCG2 protein affects the metabolism of Irinotecan (PMID 15801936)
- ABCG2 protein results in decreased susceptibility to Irinotecan (PMID 10606239, 34717915)
- ABCG2 protein results in increased susceptibility to Irinotecan (PMID 16954373)
- ABCG2 protein results in increased transport of Irinotecan (PMID 12869632)
- ABCG2 results in decreased susceptibility to Irinotecan (PMID 12869632)
- Porphyrins inhibits the reaction [ABCG2 protein results in decreased susceptibility to Irinotecan] (PMID 34717915)
- Reserpine inhibits the reaction [ABCG2 protein results in increased transport of Irinotecan] (PMID 12869632)
- ACAT1 protein results in increased susceptibility to Irinotecan (PMID 16734730)
- AK2 protein results in increased susceptibility to Irinotecan (PMID 16734730)
- ANGPTL2 mRNA results in increased susceptibility to [Leucovorin co-treated with Fluorouracil co-treated with Irinotecan] (PMID 17327601)
- [Fluorouracil co-treated with Irinotecan] results in decreased expression of AP2S1 mRNA (PMID 16391804)
- Gefitinib inhibits the reaction [Irinotecan metabolite results in increased expression of AREG mRNA] (PMID 15723263)
- Gefitinib inhibits the reaction [Irinotecan results in increased expression of AREG mRNA] (PMID 15723263)
- ARF1 protein affects the susceptibility to [Fluorouracil co-treated with Irinotecan analog] (PMID 18927307)
- [Fluorouracil co-treated with Irinotecan] results in decreased expression of ASS1 mRNA (PMID 16391804)
- ATP2B4 protein results in decreased susceptibility to Irinotecan (PMID 16734730)
- ATP5PO mRNA results in increased susceptibility to [Leucovorin co-treated with Fluorouracil co-treated with Irinotecan] (PMID 17327601)
- [Fluorouracil co-treated with Irinotecan] results in increased expression of ATP6 mRNA (PMID 16391804)
- ATP6V0B protein results in increased susceptibility to Irinotecan (PMID 16734730)
- ATP7A protein results in decreased susceptibility to Irinotecan (PMID 17510416)
- ATP7A protein results in increased export of Irinotecan (PMID 17510416)
- [Fluorouracil co-treated with Irinotecan co-treated with Vorinostat] results in increased expression of BAX protein (PMID 15754201)
- BCL2 protein affects the susceptibility to Irinotecan (PMID 18949393)
- [Fluorouracil co-treated with Irinotecan co-treated with Vorinostat] results in decreased expression of BCL2 protein (PMID 15754201)
- [Fluorouracil co-treated with Irinotecan] results in decreased expression of BCL2 mRNA (PMID 16391804)
- [Fluorouracil co-treated with Irinotecan] results in decreased expression of BCL2 protein (PMID 16391804)
- Irinotecan promotes the reaction [AS602868 results in decreased expression of BCL2L1 mRNA] (PMID 18182997)
- [Fluorouracil co-treated with Irinotecan co-treated with Vorinostat] results in increased cleavage of BID protein (PMID 15754201)
- [Irinotecan co-treated with Bortezomib] results in decreased expression of BIRC5 protein (PMID 16373703)
- Irinotecan promotes the reaction [AS602868 results in decreased expression of BIRC5 mRNA] (PMID 18182997)
- BOLL mRNA results in increased susceptibility to [Leucovorin co-treated with Fluorouracil co-treated with Irinotecan] (PMID 17327601)
- [Irinotecan co-treated with Lipopolysaccharides] results in increased cleavage of CASP1 protein (PMID 26431797)
- [Irinotecan co-treated with alvocidib] results in increased activity of CASP3 protein (PMID 11751522)
- [Irinotecan co-treated with rucaparib] results in increased expression of CASP3 protein (PMID 30612311)
- Irinotecan promotes the reaction [AS602868 results in increased cleavage of and results in increased activity of CASP3 protein] (PMID 18182997)
- RNF34 protein inhibits the reaction [Irinotecan results in increased activity of CASP3 protein] (PMID 16080519)
- Ursodeoxycholic Acid promotes the reaction [Irinotecan results in increased activity of CASP3 protein] (PMID 16432164)
- Irinotecan promotes the reaction [AS602868 results in increased cleavage of and results in increased activity of CASP8 protein] (PMID 18182997)
- Irinotecan results in increased cleavage of and results in increased activity of CASP8 protein (PMID 18182997)
- Ursodeoxycholic Acid promotes the reaction [Irinotecan results in increased activity of CASP8 protein] (PMID 16432164)
- benzoylcarbonyl-aspartyl-glutamyl-valyl-aspartyl-fluoromethyl ketone inhibits the reaction [Irinotecan results in increased activity of CASP9 protein] (PMID 22898888)
- benzyloxycarbonyl-leucyl-glutamyl-histidyl-aspartic acid fluoromethyl ketone inhibits the reaction [Irinotecan results in increased activity of CASP9 protein] (PMID 22898888)
- Irinotecan promotes the reaction [AS602868 results in increased cleavage of and results in increased activity of CASP9 protein] (PMID 18182997)
- Irinotecan results in increased cleavage of and results in increased activity of CASP9 protein (PMID 18182997)
- CCN1 protein results in decreased susceptibility to Irinotecan (PMID 16734730)
- CCNB1IP1 protein results in increased susceptibility to Irinotecan (PMID 16734730)
- CCNB2 protein results in increased susceptibility to Irinotecan (PMID 16734730)
- CDC20 protein results in increased susceptibility to Irinotecan (PMID 16734730)
- CDH1 protein affects the susceptibility to Irinotecan (PMID 34075792)
- [Fluorouracil co-treated with Irinotecan co-treated with Vorinostat] results in increased expression of CDKN1A protein (PMID 15754201)
- CDKN2A results in increased susceptibility to Irinotecan (PMID 22898888)
- CEL protein results in increased susceptibility to Irinotecan (PMID 9766666)
- CES1 mRNA results in increased susceptibility to Irinotecan (PMID 15239142)
- CES1 protein results in increased hydrolysis of Irinotecan (PMID 15100172)
- CES2 mRNA results in increased chemical synthesis of and results in increased abundance of Irinotecan (PMID 16203781)
- CES2 mRNA results in increased metabolism of and results in increased activity of Irinotecan (PMID 16203781)
- CES2 protein affects the metabolism of and results in increased activity of Irinotecan (PMID 15655543)
- CES2 protein affects the susceptibility to Irinotecan (PMID 16963839)
- CES2 protein results in increased chemical synthesis of Irinotecan (PMID 11716702, 12171891, 15592324)
- CES2 protein results in increased hydrolysis of and results in increased activity of Irinotecan (PMID 10728672, 11716702, 12171891)
- CES2 protein results in increased hydrolysis of Irinotecan (PMID 14581373, 15100172, 15475733)
- CES2 protein results in increased metabolism of and results in increased activity of Irinotecan (PMID 15592324)
- CES2 protein results in increased metabolism of Irinotecan (PMID 16203781)
- CES2 protein results in increased susceptibility to Irinotecan (PMID 15655543)
- CES3 protein results in increased hydrolysis of Irinotecan (PMID 15100172)
- CFLAR protein affects the susceptibility to Irinotecan (PMID 16373718)
- CFLAR protein alternative form inhibits the reaction [Irinotecan results in increased activity of TNFSF10 protein] (PMID 16373718)
- Irinotecan results in increased phosphorylation of and results in increased activity of CHEK1 protein (PMID 22510560)
- SAR 020106 inhibits the reaction [Irinotecan results in increased phosphorylation of CHEK1 protein] (PMID 22111927)
- CLTC protein affects the susceptibility to [Fluorouracil co-treated with Irinotecan analog] (PMID 18927307)
- COL7A1 protein results in decreased susceptibility to Irinotecan (PMID 16734730)
- CTBP2 protein affects the susceptibility to [Fluorouracil co-treated with Irinotecan analog] (PMID 18927307)
- [Fluorouracil co-treated with Irinotecan] results in decreased expression of CTBP2 mRNA (PMID 16391804)
- Gefitinib inhibits the reaction [Irinotecan metabolite results in increased expression of CXCL8 mRNA] (PMID 15723263)
- Gefitinib inhibits the reaction [Irinotecan results in increased expression of CXCL8 mRNA] (PMID 15723263)
- CYP3A4 mRNA results in increased susceptibility to Irinotecan (PMID 15239142)
- CYP3A4 protein affects the metabolism of Irinotecan (PMID 15523087, 15655543)
- CYP3A4 protein results in increased oxidation of Irinotecan (PMID 15100172)
- [selenomethylselenocysteine co-treated with Irinotecan] results in increased expression of CYP3A5 (PMID 15897249)
- DBF4 protein results in increased susceptibility to Irinotecan (PMID 16734730)
- DFFB protein results in increased susceptibility to Irinotecan (PMID 16734730)
- DLG1 protein affects the susceptibility to [Fluorouracil co-treated with Irinotecan analog] (PMID 18927307)
- DPYD protein results in decreased susceptibility to Irinotecan (PMID 16734730)
- DRD5 mRNA results in increased susceptibility to [Leucovorin co-treated with Fluorouracil co-treated with Irinotecan] (PMID 17327601)
- [selenomethylselenocysteine co-treated with Irinotecan] results in decreased expression of DRG1 (PMID 15897249)
- bisindolylmaleimide I inhibits the reaction [Irinotecan metabolite results in increased phosphorylation of EGFR protein] (PMID 15723263)
- bisindolylmaleimide I inhibits the reaction [Irinotecan results in increased phosphorylation of EGFR protein] (PMID 15723263)
- Gefitinib inhibits the reaction [Irinotecan metabolite results in increased phosphorylation of and results in increased activity of EGFR protein] (PMID 15723263)
- Gefitinib inhibits the reaction [Irinotecan results in increased phosphorylation of and results in increased activity of EGFR protein] (PMID 15723263)
- Go 6976 inhibits the reaction [Irinotecan metabolite results in increased phosphorylation of EGFR protein] (PMID 15723263)
- Go 6976 inhibits the reaction [Irinotecan results in increased phosphorylation of EGFR protein] (PMID 15723263)
- Irinotecan metabolite results in increased phosphorylation of and results in increased activity of EGFR protein (PMID 15723263)
- Irinotecan results in increased phosphorylation of and results in increased activity of EGFR protein (PMID 15723263)
- rottlerin inhibits the reaction [Irinotecan metabolite results in increased phosphorylation of EGFR protein] (PMID 15723263)
- rottlerin inhibits the reaction [Irinotecan results in increased phosphorylation of EGFR protein] (PMID 15723263)
- EML2 mRNA results in increased susceptibility to [Leucovorin co-treated with Fluorouracil co-treated with Irinotecan] (PMID 17327601)
- F8 mRNA results in increased susceptibility to [Leucovorin co-treated with Fluorouracil co-treated with Irinotecan] (PMID 17327601)
- Irinotecan results in increased expression of and results in increased localization of FAS protein (PMID 16204068)
- STAT1 protein promotes the reaction [Irinotecan results in increased localization of FAS protein] (PMID 16204068)
- [selenomethylselenocysteine co-treated with Irinotecan] results in increased expression of FASLG (PMID 15897249)
- GOLGA8A mRNA results in increased susceptibility to [Leucovorin co-treated with Fluorouracil co-treated with Irinotecan] (PMID 17327601)
- [Irinotecan co-treated with rucaparib] results in increased expression of H2AX protein (PMID 30612311)
- Gefitinib inhibits the reaction [Irinotecan metabolite results in increased expression of HBEGF mRNA] (PMID 15723263)
- Gefitinib inhibits the reaction [Irinotecan results in increased expression of HBEGF mRNA] (PMID 15723263)
- Luteolin promotes the reaction [Irinotecan results in increased expression of HMOX1 mRNA] (PMID 34699766)
- [Fluorouracil co-treated with Irinotecan] results in increased expression of HTATIP2 mRNA (PMID 16391804)
- [Fluorouracil co-treated with Irinotecan] results in increased expression of IFI27L2 mRNA (PMID 16391804)
- EVP 4593 inhibits the reaction [[Lipopolysaccharides co-treated with Irinotecan] results in increased expression of and results in increased secretion of IL18 protein] (PMID 26431797)
- [Fluorouracil co-treated with Irinotecan] results in decreased expression of IL18 mRNA (PMID 16391804)
- [Irinotecan co-treated with Lipopolysaccharides] results in increased expression of and results in increased secretion of IL18 protein (PMID 26431797)
- [Irinotecan co-treated with Lipopolysaccharides] results in increased expression of IL18 mRNA (PMID 26431797)
- pyrazolanthrone inhibits the reaction [[Lipopolysaccharides co-treated with Irinotecan] results in increased expression of and results in increased secretion of IL18 protein] (PMID 26431797)
- EVP 4593 inhibits the reaction [[Lipopolysaccharides co-treated with Irinotecan] results in increased expression of and results in increased secretion of IL1B protein] (PMID 26431797)
- [Irinotecan co-treated with Lipopolysaccharides] results in increased expression of and results in increased secretion of IL1B protein (PMID 26431797)
- [Irinotecan co-treated with Lipopolysaccharides] results in increased expression of IL1B mRNA (PMID 26431797)
- Luteolin inhibits the reaction [Irinotecan results in increased expression of IL1B mRNA] (PMID 34699766)
- Luteolin inhibits the reaction [Irinotecan results in increased secretion of IL1B protein] (PMID 34699766)
- pyrazolanthrone inhibits the reaction [[Lipopolysaccharides co-treated with Irinotecan] results in increased expression of and results in increased secretion of IL1B protein] (PMID 26431797)
- Luteolin inhibits the reaction [Irinotecan results in increased expression of IL33 mRNA] (PMID 34699766)
- Luteolin inhibits the reaction [Irinotecan results in increased secretion of IL33 protein] (PMID 34699766)
- Rosiglitazone inhibits the reaction [Irinotecan results in increased expression of IL33 mRNA] (PMID 34699766)
- Rosiglitazone inhibits the reaction [Irinotecan results in increased secretion of IL33 protein] (PMID 34699766)
- IL6 protein results in decreased susceptibility to Irinotecan (PMID 17537833)
- ITGAE protein results in increased susceptibility to Irinotecan (PMID 16734730)
- KANSL1 protein affects the susceptibility to [Fluorouracil co-treated with Irinotecan analog] (PMID 18927307)
- [Fluorouracil co-treated with Irinotecan] results in decreased expression of KNG1 mRNA (PMID 16391804)
- [Fluorouracil co-treated with Irinotecan co-treated with Vorinostat] results in increased cleavage of KRT18 protein (PMID 15754201)
- LGALS8 mRNA results in increased susceptibility to [Leucovorin co-treated with Fluorouracil co-treated with Irinotecan] (PMID 17327601)
- [Fluorouracil co-treated with Irinotecan] results in increased expression of LMF1 mRNA (PMID 16391804)
- LSM7 protein results in increased susceptibility to Irinotecan (PMID 16734730)
- MALAT1 protein affects the susceptibility to [Fluorouracil co-treated with Irinotecan analog] (PMID 18927307)
- Irinotecan results in increased phosphorylation of and results in increased activity of MAPK1 protein (PMID 16432164)
- Irinotecan results in increased phosphorylation of and results in increased activity of MAPK3 protein (PMID 16432164)
- MCCC2 protein affects the susceptibility to [Fluorouracil co-treated with Irinotecan analog] (PMID 18927307)
- MCL1 protein results in decreased susceptibility to Irinotecan (PMID 21507240)
- MGMT mRNA results in increased susceptibility to Irinotecan (PMID 15239142)
- [Irinotecan co-treated with rucaparib] results in decreased expression of MKI67 protein (PMID 30612311)
- MLH1 protein affects the susceptibility to Irinotecan (PMID 18949393)
- Irinotecan results in decreased secretion of and results in decreased activity of and results in decreased expression of MMP2 protein (PMID 36191607)
- [Oleanolic Acid co-treated with Irinotecan] results in decreased secretion of and results in decreased activity of and results in decreased expression of MMP2 protein (PMID 36191607)
- [Ursolic Acid co-treated with Irinotecan] results in decreased secretion of and results in decreased activity of and results in decreased expression of MMP2 protein (PMID 36191607)
- [Ursolic Acid co-treated with Oleanolic Acid co-treated with Irinotecan] results in decreased secretion of and results in decreased activity of and results in decreased expression of MMP2 protein (PMID 36191607)
- Irinotecan results in decreased secretion of and results in decreased activity of and affects the expression of MMP9 protein (PMID 36191607)
- [Oleanolic Acid co-treated with Irinotecan] results in decreased secretion of and results in decreased activity of and results in decreased expression of MMP9 protein (PMID 36191607)
- [Ursolic Acid co-treated with Irinotecan] results in decreased secretion of and results in decreased activity of and results in decreased expression of MMP9 protein (PMID 36191607)
- [Ursolic Acid co-treated with Oleanolic Acid co-treated with Irinotecan] results in decreased secretion of and results in decreased expression of MMP9 protein (PMID 36191607)
- [Irinotecan co-treated with Dimethyl Sulfoxide] results in increased activity of MPO protein (PMID 38341106)
- Irinotecan promotes the reaction [[Tetradecanoylphorbol Acetate co-treated with Dimethyl Sulfoxide] results in increased activity of MPO protein] (PMID 38341106)
- MSH2 protein affects the susceptibility to Irinotecan (PMID 18949393)
- MYB protein results in increased susceptibility to Irinotecan (PMID 16734730)
- NCOR1 protein affects the susceptibility to [Fluorouracil co-treated with Irinotecan analog] (PMID 18927307)
- NCSTN protein affects the susceptibility to Irinotecan (PMID 19147571)
- NDRG1 protein results in decreased susceptibility to Irinotecan (PMID 15867226)
- Luteolin inhibits the reaction [Irinotecan results in increased expression of NFE2L2 mRNA] (PMID 34699766)
- PPARG protein affects the reaction [Rosiglitazone inhibits the reaction [Irinotecan results in increased expression of NFE2L2 mRNA]] (PMID 34699766)
- Rosiglitazone inhibits the reaction [Irinotecan results in increased expression of NFE2L2 mRNA] (PMID 34699766)
- AS602868 inhibits the reaction [Irinotecan results in increased phosphorylation of and results in decreased expression of NFKBIA protein] (PMID 18182997)
- Irinotecan results in increased phosphorylation of and results in decreased expression of NFKBIA protein (PMID 18182997)
- NFKBIA gene mutant form results in increased susceptibility to Irinotecan (PMID 12675310)
- Luteolin inhibits the reaction [Irinotecan results in increased expression of NOS2 mRNA] (PMID 34699766)
- Rosiglitazone inhibits the reaction [Irinotecan results in increased expression of NOS2 mRNA] (PMID 34699766)
- Luteolin inhibits the reaction [Irinotecan results in increased expression of NQO1 mRNA] (PMID 34699766)
- PPARG protein affects the reaction [Luteolin inhibits the reaction [Irinotecan results in increased expression of NQO1 mRNA]] (PMID 34699766)
- PPARG protein affects the reaction [Rosiglitazone inhibits the reaction [Irinotecan results in increased expression of NQO1 mRNA]] (PMID 34699766)
- Rosiglitazone inhibits the reaction [Irinotecan results in increased expression of NQO1 mRNA] (PMID 34699766)
- NR3C1 protein results in decreased susceptibility to Irinotecan (PMID 16734730)
- [Fluorouracil co-treated with Irinotecan] results in increased expression of NRIP1 mRNA (PMID 16391804)
- ORC1 protein results in increased susceptibility to Irinotecan (PMID 16734730)
- OSMR protein results in decreased susceptibility to Irinotecan (PMID 16734730)
- rucaparib inhibits the reaction [Irinotecan results in increased expression of PARP1 protein] (PMID 30612311)
- PBXIP1 protein results in decreased susceptibility to Irinotecan (PMID 16734730)
- [Fluorouracil co-treated with Irinotecan] results in decreased expression of PCLAF mRNA (PMID 16391804)
- [Oleanolic Acid co-treated with Irinotecan] results in decreased secretion of PLAU protein (PMID 36191607)
- [Ursolic Acid co-treated with Irinotecan] results in decreased secretion of PLAU protein (PMID 36191607)
- [Ursolic Acid co-treated with Oleanolic Acid co-treated with Irinotecan] results in decreased secretion of PLAU protein (PMID 36191607)
- Irinotecan results in increased secretion of and results in decreased expression of PLAUR protein (PMID 36191607)
- [Oleanolic Acid co-treated with Irinotecan] results in increased secretion of and results in decreased expression of PLAUR protein (PMID 36191607)
- [Ursolic Acid co-treated with Irinotecan] results in increased secretion of and results in decreased expression of PLAUR protein (PMID 36191607)
- [Ursolic Acid co-treated with Oleanolic Acid co-treated with Irinotecan] results in increased secretion of and results in decreased expression of PLAUR protein (PMID 36191607)
- PLPP1 protein results in decreased susceptibility to Irinotecan (PMID 16734730)
- [Fluorouracil co-treated with Irinotecan] results in increased expression of PLRG1 mRNA (PMID 16391804)
- POLA1 protein results in increased susceptibility to Irinotecan (PMID 16734730)
- POLE2 protein results in increased susceptibility to Irinotecan (PMID 16734730)
- POLR3G protein results in increased susceptibility to Irinotecan (PMID 16734730)
